# PyrR regulon

Organism: Clostridium botulinum A str. ATCC 3502
Source: RegPrecise 3
Regulator type: RNA regulatory element
Size: 12 genes in 5 operons
Method: comparative genomics reconstruction; positions are relative to the first gene's start codon

Regulated operons:
Operon codB-codA
  Element: TAGTACCTTTAAAAT... at -197 (score 37.8)
  codB (CBO2073): Cytosine/purine/uracil/thiamine/allantoin permease family protein
  codA (CBO2072): Cytosine deaminase (EC 3.5.4.1)
Operon pyrR
  Element: AAAGCCCTTTAAATG... at -119 (score 29.8)
  pyrR (CBO2821): Uracil phosphoribosyltransferase (EC 2.4.2.9) / Pyrimidine operon regulatory protein PyrR
Operon pyrP
  Element: GCATCTTTTAAAATA... at -44 (score 27.3)
  pyrP (CBO1479): Uracil permease
Operon pyrR
  Element: TTACCTTTAAAATGA... at -237 (score 42.1)
  pyrR (CBO1478): Uracil phosphoribosyltransferase (EC 2.4.2.9) / Pyrimidine operon regulatory protein PyrR
Operon pyrB-pyrI-pyrC-pyrF-pyrK-pyrD-pyrE
  Element: TAAGACCTTTAAAAT... at -195 (score 37)
  pyrB (CBO3241): Aspartate carbamoyltransferase (EC 2.1.3.2)
  pyrI (CBO3240): Aspartate carbamoyltransferase regulatory chain (PyrI)
  pyrC (CBO3239): Dihydroorotase (EC 3.5.2.3)
  pyrF (CBO3238): Orotidine 5'-phosphate decarboxylase (EC 4.1.1.23)
  pyrK (CBO3237): Dihydroorotate dehydrogenase electron transfer subunit (EC 1.3.3.1)
  pyrD (CBO3236): Dihydroorotate dehydrogenase, catalytic subunit (EC 1.3.3.1)
  pyrE (CBO3235): Orotate phosphoribosyltransferase (EC 2.4.2.10)

Biological process: Pyrimidine metabolism
Effector: PyrR
Regulator family: RF00515
Regulog: PyrR - Clostridiaceae
